Histidine metabolism in Escherichia coli O139:H28 str. E24377A
Subsystem of iEcE24377_1341, a genome-scale metabolic model of Escherichia coli O139:H28 str. E24377A. It holds 1 reaction.

- H2O + Urocanate => 4-Imidazolone-5-propanoate in the cytosol. Urocanase (EC 4.2.1.49), no gene assigned. Closed in the default model.